MNXR205662: reaction in the MetaNetX namespace

Reaction: protein-linked serine residue (glycosaminoglycan attachment site) (MNXM1563874) + H2O (WATER) = L-serine (MNXM737787)
Not balanced or not checked.

The same reaction in each source database:
- VMH HMR_7197: L-serine => Water + protein-linked serine residue (glycosaminoglycan attachment site)
